Left side:
- 1',3'-bis-[1-acyl-sn-glycero-3-phospho]-glycerol [2,2'-dilysocardiolipin(2−)]: CHEBI:75137; formula C11H18O15P2R2, charge -2; SMILES *C(=O)OC[C@@H](O)COP(=O)([O-])OCC(O)COP(=O)([O-])OC[C@H](O)COC(*)=O
- hexadecanoyl-CoA [palmitoyl-CoA(4−)]: CHEBI:57379; formula C37H62N7O17P3S, charge -4; SMILES CCCCCCCCCCCCCCCC(=O)SCCNC(=O)CCNC(=O)[C@H](O)C(C)(C)COP(=O)([O-])OP(=O)([O-])OC[C@H]1O[C@@H](n2cnc3c(N)ncnc32)[C@H](O)[C@@H]1OP(=O)([O-])[O-]
Right side:
- 1'-[1-acyl-2-hexadecanoyl-sn-glycero-3-phospho],3'-[1-acyl,2-hydroxy-sn-glycero-3-phospho]-glycerol [2-palmitoyl-2'-monolysocardiolipin(2−)]: CHEBI:75207; formula C27H48O16P2R2, charge -2; SMILES [1*]C(=O)OC[C@H](COP(=O)([O-])OCC(O)COP(=O)([O-])OC[C@H](O)COC([3*])=O)OC(=O)CCCCCCCCCCCCCCC
- CoA [coenzyme A(4−)]: CHEBI:57287; formula C21H32N7O16P3S, charge -4; SMILES CC(C)(COP(=O)([O-])OP(=O)([O-])OC[C@H]1O[C@@H](n2cnc3c(N)ncnc32)[C@H](O)[C@@H]1OP(=O)([O-])[O-])[C@@H](O)C(=O)NCCC(=O)NCCS
Reaction SMILES (left to right): *C(=O)OC[C@@H](O)COP(=O)([O-])OCC(O)COP(=O)([O-])OC[C@H](O)COC(*)=O.CCCCCCCCCCCCCCCC(=O)SCCNC(=O)CCNC(=O)[C@H](O)C(C)(C)COP(=O)([O-])OP(=O)([O-])OC[C@H]1O[C@@H](N2C=NC3=C2N=CN=C3N)[C@H](O)[C@@H]1OP(=O)([O-])[O-]>>[1*]C(=O)OC[C@H](COP(=O)([O-])OCC(O)COP(=O)([O-])OC[C@H](O)COC([3*])=O)OC(=O)CCCCCCCCCCCCCCC.CC(C)(COP(=O)([O-])OP(=O)([O-])OC[C@H]1O[C@@H](N2C=NC3=C2N=CN=C3N)[C@H](O)[C@@H]1OP(=O)([O-])[O-])[C@@H](O)C(=O)NCCC(=O)NCCS
Status: approved, chemically balanced.

Enzymes curated in Swiss-Prot (4 proteins, 4 organisms):
- Mus musculus (Mouse): Lclat1, Lysocardiolipin acyltransferase 1 (Q3UN02; physiological direction left-to-right; experimental; PMID:15152008)
- Danio rerio (Zebrafish) (Brachydanio rerio): lclat1, Lysocardiolipin acyltransferase 1 (Q6NYV8; physiological direction left-to-right; by similarity)
- Gallus gallus (Chicken): LCLAT1, Lysocardiolipin acyltransferase 1 (Q5F3X0; physiological direction left-to-right; by similarity)
- Homo sapiens (Human): LCLAT1, Lysocardiolipin acyltransferase 1 (Q6UWP7; physiological direction left-to-right; by similarity)

Literature: PMID:15152008

These participants make up RHEA:37691: 1',3'-bis-[1-acyl-sn-glycero-3-phospho]-glycerol + hexadecanoyl-CoA = 1'-[1-acyl-2-hexadecanoyl-sn-glycero-3-phospho],3'-[1-acyl,2-hydroxy-sn-glycero-3-phospho]-glycerol + CoA
Specific form of: 1',3'-bis-[1-acyl-sn-glycero-3-phospho]-glycerol + an acyl-CoA = 1'-[1,2-diacyl-sn-glycero-3-phospho],3'-[1-acyl-sn-glycero-3-phospho]-glycerol + CoA (RHEA:39431)
